Reaction: formaldehyde + CO2 + succinate + Protein N6-methyl-L-lysine = 2-oxoglutarate + Protein N6,N6-dimethyl-L-lysine + O2
Mass and charge balanced.
Compounds:
- formaldehyde (MNXM1364673; chebi:16842), CH2O, charge 0, SMILES [H]C([H])=O
- CO2 (MNXM13; chebi:16526), CO2, charge 0, SMILES O=C=O
- succinate (MNXM25; chebi:30031), C4H4O4, charge -2, SMILES O=C([O-])CCC(=O)[O-]
- Protein N6-methyl-L-lysine (MNXM741639; keggC:C05544), C8H15N3O2*2, charge 0, SMILES [*]NC(=O)[C@H](CCCCNC)NC([*])=O
- 2-oxoglutarate (MNXM1368744; chebi:16810), C5H4O5, charge -2, SMILES O=C([O-])CCC(=O)C(=O)[O-]
- Protein N6,N6-dimethyl-L-lysine (MNXM4089; chebi:8552), C9H17N3O2*2, charge 0, SMILES [*]NC(=O)[C@H](CCCCN(C)C)NC([*])=O
- O2 (MNXM735438; chebi:15379), O2, charge 0, SMILES O=O

The same reaction in each source database:
- KEGG: Protein N6,N6-dimethyl-L-lysine + 2-Oxoglutarate + Oxygen <=> Protein N6-methyl-L-lysine + Succinate + Formaldehyde + CO2

Names: protein-N6,N6-dimethyl-L-lysine,2-oxoglutarate:oxygen oxidoreductase; [histone H3]-dimethyl-L-lysine(36) demethylase; [histone H3]-dimethyl-L-lysine(9) demethylase; [histone H3]-trimethyl-L-lysine(9) demethylase; [histone H3]-trimethyl-L-lysine(4) demethylase
EC numbers: 1.14.11.27 ([histone H3]-dimethyl-L-lysine(36) demethylase); 1.14.11.65 ([histone H3]-dimethyl-L-lysine(9) demethylase); 1.14.11.66 ([histone H3]-trimethyl-L-lysine(9) demethylase); 1.14.11.67 ([histone H3]-trimethyl-L-lysine(4) demethylase)
Source identifiers: KEGG R09510
MetaNetX MNXR112930
